A biochemical reaction

Equation
Zeaxanthin + Oxygen <=> beta-Citraurin + (3S)-3-Hydroxycyclocitral

Compounds
  Oxygen (C00007, O2)
  Zeaxanthin (C06098, C40H56O2)
  (3S)-3-Hydroxycyclocitral (C19731, C10H16O2)
  beta-Citraurin (C20894, C30H40O2)

Substrate-product pairs
  Zeaxanthin / beta-Citraurin (RC01690)
  Zeaxanthin / (3S)-3-Hydroxycyclocitral (RC02575)

Pathways
  Biosynthesis of various plant secondary metabolites (map00999)
  Metabolic pathways (map01100)
  Biosynthesis of secondary metabolites (map01110)

Name of this reaction: zeaxanthin:oxygen oxidoreductase (7,8-cleaving)
KEGG reaction R10843

Enzymes
  1.14.99.43 Transferred to (EC 1.13.11.84)

Orthologs
  crocetin dialdehyde synthase (CCD2, K22458)

Comment
  the first step of two-step reaction (see R09603, R10843+R10844)

Cross-references
  RHEA: 43595
